Regulator: CCZ1B
Type: protein
Organism: Homo sapiens
Identifier: P86790
Protein name: Vacuolar fusion protein CCZ1 homolog B

Targets:
- CCZ1B is a component of MON1-CCZ1B guanyl-nucleotide exchange factor complex, MON1A variant (complex). PMID 33144569
- CCZ1B is a component of MON1-CCZ1B guanyl-nucleotide exchange factor complex, MON1B variant (complex). PMID 33144569